Pathway figure: BAG3 and BAG6 differentially affect the dynamics of stress granules by targeting distinct subsets of defective polypeptides released from ribosomes
Paper: BAG3 and BAG6 differentially affect the dynamics of stress granules by targeting distinct subsets of defective polypeptides released from ribosomes. Laura Mediani, et al. Cell Stress Chaperones. 2020 Nov;25(6):1045-1058. PMC7591658, F6
Candidate Homo sapiens genes, from OCR of the figure and alias matching: BAG3, VCP, HSPB8, BAG6

Caption: Distinct functions of BAG3 and BAG6. Upon stress, newly synthesized proteins and DRiPs are released by disassembling polysomes. mRNAs and RBPs are compartmentalized inside stress granules. The VCP, HSPB8, and HSP70 chaperones bind to newly synthesized polyubiquitinated (Ub) proteins, including DRiPs. HSPB8 and HSP70 form a multiprotein complex with BAG3, p62/SQSTM1, and the motor protein dynein that targets DRiPs and polyubiquitinated proteins to LC3-positive autophagosomes for degradation. As such, DRiPs do not accumulate inside stress granules, which maintain their liquid-like properties (Ganassi et al. ). BAG6 also binds to HSP70 and polyubiquitinated proteins. However, in contrast to BAG3 (Fig. ), BAG6 can directly bind to polyubiquitinated proteins and 26S proteasomes (as previously shown by Minami et al. ). BAG6 bound to HSP70 and 26S proteasomes is not involved in granulostasis (red cross). Instead, BAG6 targets proteins of the secretory pathway that have failed to insert into the ER to degradation via ERAD and ERpQC, in cooperation with VCP (see Kadowaki et al. ; Wang et al. ). BAG6 has also been implicated in the processing of antigens that are generated via the degradation of newly synthesized proteins and in the presentation of antigens at the cell surface, thereby participating in the immune response (see Bitzer et al. ).
